Cell type: Non-epidermis, ears
Species: Zea mays
Database: GreenCells
Tissue: ears

Published markers (1):
- Zm00001d052595:  -; https://doi.org/10.1016/j.devcel.2020.12.015
